MNXR120636: reaction in the MetaNetX namespace

Reaction: 3-hydroxy-D-kynurenine (MNXM164238) = 3-hydroxy-L-kynurenine (MNXM728564)
Mass and charge balanced.
Compounds:
- 3-hydroxy-D-kynurenine (MNXM164238; chebi:141610), C10H12N2O4, charge 0, SMILES NC1=C(O)C=CC=C1C(=O)C[C@@H]([NH3+])C(=O)[O-]
- 3-hydroxy-L-kynurenine (MNXM728564; chebi:58125), C10H12N2O4, charge 0, SMILES NC1=C(O)C=CC=C1C(=O)C[C@H]([NH3+])C(=O)[O-]

The same reaction in each source database:
- MetaCyc RXN-17072: 3-hydroxy-L-kynurenine => 3-hydroxy-D-kynurenine
- ModelSEED rxn46585: 3-Hydroxykynurenine = 3-hydroxy-D-kynurenine
